A mathematical model


Rules and equations
- d(v)/dt = (-ik - ina - il - itrp + iapp) / cm
- d(m)/dt = am(v) * (1 - m) - bm(v) * m
- d(n)/dt = an(v) * (1 - n) - bn(v) * n
- d(h)/dt = ah(v) * (1 - h) - bh(v) * h
- (variable not named in the file) = 0.1 * (v + 40) / (1 - exp((-(v + 40)) / 10))
- (variable not named in the file) = 4 * exp((-(v + 65)) / 18)
- (variable not named in the file) = 0.07 * exp((-(v + 65)) / 20)
- (variable not named in the file) = 1 / (1 + exp((-(v + 35)) / 10))
- (variable not named in the file) = 0.01 * (v + 55) / (1 - exp((-(V + 55)) / 10))
- (variable not named in the file) = 0.125 * exp((-(V + 65)) / 80)
- (variable not named in the file) = vext * sin(2 * pi * freq / 1000 * t)
- ik = gk * n^4 * (v + vex(t) - vk)
- ina = gna * m^3 * h * (v + vex(t) - vna)
- il = gl * (v + vex(t) - vl)
- itrp = gtrp * (v + vex(t) - vtrp)
- vex = vex(t)

Functions
- max(x, y) = {x if x > y; otherwise y}
- min(x, y) = {x if x < y; otherwise y}
- heav(x) = {0 if x < 0; 1 if x > 0}

Parameters
v = -71; m = 0.038; h = 0.69; n = 0.159; vext = 8; iapp = 0; freq = 0.3; gna = 120; gk = 36; gl = 0.3; gtrp = 0.03; cm = 1
vna = 50; vk = -80; vtrp = 0; vl = -49

This is HH-Vext.ode (SBML model, repository matthiaskoenig/sbmlutils).



XPP model
This model was converted from XPP ode format to SBML using sbmlutils-0.1.5a6.
# HH-Vext.ode: an XppAut file for the Hodgkin-Huxley equations # Ref: Chen et al., Chinese J Physiol 2010, 54 (6), 423-429. # + strength of external electrical field # + trp channel # time in msec, voltage in mV and frequency in Hz
# initial conditions init v=-71, m=0.038, h=0.69, n=0.159
# the parameters param vext=8, iapp=0, freq=0.3 param gna=120 param gk=36, gl=0.3, gtrp=0.03, cm=1 number vna=50, vk=-80, vtrp=0, vl=-49
# time constants and steady state functions for gating variables am(v)=0.1*(v+40)/(1-exp(-(v+40)/10)) bm(v)=4*exp(-(v+65)/18) ah(v)=0.07*exp(-(v+65)/20) bh(v)=1/( 1+ exp(-(v+35)/10) ) an(v)=0.01*(v+55)/(1-exp(-(V + 55)/10)) bn(v)=0.125*exp(-(V+65)/80)
vex(t)=vext*(sin(2*pi*(freq/1000)*t)) ik=gk*n^4*(v+vex(t)-vk) ina=gna*m^3*h*(v+vex(t)-vna) il=gl*(v+vex(t)-vl) itrp=gtrp*(v+vex(t)-vtrp)
# the equations v'=(-ik-ina-il-itrp+iapp)/cm m'=(am(v)*(1-m)-bm(v)*m) n'=(an(v)*(1-n)-bn(v)*n) h'=(ah(v)*(1-h)-bh(v)*h)
aux vex=vex(t) aux itrp=itrp
# set xpp parameters @ total=10000, xp=t, yp=v, xlo=0, xhi=10000, ylo=-90, yhi=50, bounds=10000000, dt=0.01 @ maxstor=10000000
done
This file has been produced by sbmlutils.
Copyright © 2017 Matthias Koenig
Redistribution and use of any part of this model, with or without modification, are permitted provided that the following conditions are met:
Redistributions of this SBML file must retain the above copyright notice, this list of conditions and the following disclaimer.
Redistributions in a different form must reproduce the above copyright notice, this list of conditions and the following disclaimer in the documentation and/or other materials provided with the distribution.